Hsp90 in Candida albicans morphogenesis and virulence
Roles of Hsp90 in Candida albicans morphogenesis and virulence. Nicole Robbins, et al. Curr Opin Microbiol. ;75:102351-102351. PMC11016340, F2

Hsp90 governs C. albicans filamentation through the unfolded protein response. Top left: Under basal conditions, Hsp90 and its cochaperone Sgt1 physically interact with Cyr1, keeping it in an inactive conformation, repressing the cAMP–PKA signaling cascade. Hsp90 also binds Hsf1, which represses Hsf1 function. Top right: Inhibition of the proteasome leads to an accumulation of ubiquitinated, misfolded proteins that overwhelm the functional capacity of Hsp90, thereby relieving the repression on Hsf1 and the cAMP–PKA pathway, inducing the heat-shock response and filamentation, respectively. Bottom left: Depletion of HSF1 reduces HSP90 expression and function, relieving repression of the cAMP–PKA pathway, and enabling filamentation. Bottom right: Overexpression of HSF1 expands Hsf1 direct targets, which drives the overexpression of positive regulators of filamentation, including Brg1 and Ume6. Figure adapted from Ref. [].

Possible Homo sapiens genes, matched automatically to the figure's text: HSF1, CAMP
